Candidate Homo sapiens genes, from OCR of the figure and alias matching: KLF5, HDAC4, HDAC7, SCN3A, HDAC10, CLK4, KIT, TFPI, CSNK2B, ANPEP, PDGFRA, PSMB2, CLK2, EGLN1, KLKB1, TOP2A, NOS3, PPIA, FLT1, MAP3K8, ACACB, BRD2, TMPRSS6, FABP4, CACNA1H, HDAC1

Caption: The construction of drug-pathway-disease network and the screening of hub genes. (A) “ Drug-pathway-disease ” network of dexmedetomidine and PTC. (B) PPI network connectivity for 25 intersection proteins via STRING and hub genes from the PPI network via MCC algorithm and Cytoscape (v3.9.0)
Paper: The anticancer properties of dexmedetomidine in papillary thyroid cancer and its underlying mechanisms. Yanmin Sun, et al. Sci Rep. 2026;16(NA). PMC13276294, F3
Pathway figure: Construction of drug-pathway-disease network and the screening of hub genes
